Caption: The nonmevalonate pathway of isoprenoid biosynthesis.
Paper: Studies on the nonmevalonate terpene biosynthetic pathway: Metabolic role of IspH (LytB) protein. Felix Rohdich, et al. Proc Natl Acad Sci U S A. 2002 Feb 5;99(3):1158-1163. PMC122160, F1
Pathway figure: The nonmevalonate pathway of isoprenoid biosynthesis
